EGLN1 (egl nine homolog 1 (C. elegans))
Signalling relations curated in SPIKE. Organism: Homo sapiens.

- Member of: EGLN (family)
- Upstream: OS9 activates (+) EGLN1 by physical interaction [Berra 2006, PMID 16391536]
- Upstream: HIF1A/ARNT regulates (effect not stated) EGLN1 by transcription regulation [Metzen 2005, PMID 15563275]
- Downstream: EGLN1 inhibits (-) HIF1A. Hydroxylation leading to protepsomal degrada6tion [Berra 2006, PMID 16391536]
- Interacts with: EPAS1 [PMID 12788921]; HIF1A [PMID 15474027]; GFI1B (Y2H) [PMID 16713569]